Reaction: 13-cis-retinol + a fatty acid = an all-trans-retinyl ester + H2O
Not balanced or not checked.

The same reaction in each source database:
- MetaCyc: an all-trans-retinyl ester + H2O => 13-cis-retinol + a fatty acid

Names: all-trans-retinyl ester 13-cis isomerohydrolase
EC numbers: 3.1.1.90 (all-trans-retinyl ester 13-cis isomerohydrolase)
Source identifiers: MetaCyc RXN-12576
MetaNetX MNXR150651
